phenylalanine 4-monooxygenase
EC 1.14.16.1
Class: Oxidoreductases > Acting on paired donors, with incorporation or reduction of molecular oxygen > With reduced pteridine as one donor, and incorporation of one atom of oxygen into the other donor
Systematic name: L-phenylalanine,tetrahydropteridine:oxygen oxidoreductase (4-hydroxylating)
Also called: phenylalaninase; phenylalanine 4-hydroxylase; phenylalanine hydroxylase

Reaction
  L-phenylalanine + a 5,6,7,8-tetrahydropteridine + O2 = L-tyrosine + a 4a-hydroxy-5,6,7,8-tetrahydropteridine

Reactions in KEGG
  Tetrahydrobiopterin + L-Phenylalanine + Oxygen <=> Dihydrobiopterin + L-Tyrosine + H2O (R01795)
  L-Phenylalanine + Tetrahydrobiopterin + Oxygen <=> L-Tyrosine + 4a-Hydroxytetrahydrobiopterin (R07211)
  L-Phenylalanine + Tetrahydropteridine + Oxygen <=> L-Tyrosine + 4a-Hydroxy-5,6,7,8-tetrahydropteridine (R12540)

Substrates
  L-phenylalanine; 5,6,7,8-tetrahydropteridine; O2

Products
  L-tyrosine; 4a-hydroxy-5,6,7,8-tetrahydropteridine

Pathways
  Phenylalanine metabolism (map00360)
  Phenylalanine, tyrosine and tryptophan biosynthesis (map00400)
  Folate biosynthesis (map00790)
  Metabolic pathways (map01100)

Comment
  The active centre contains mononuclear iron(II). The reaction involves an arene oxide that rearranges to give the phenolic hydroxy group. This results in the hydrogen at C-4 migrating to C-3 and in part being retained. This process is known as the NIH-shift. The 4a-hydroxytetrahydropteridine formed can dehydrate to 6,7-dihydropteridine, both spontaneously and by the action of EC 4.2.1.96, 4a-hydroxytetrahydrobiopterin dehydratase. The 6,7-dihydropteridine must be enzymically reduced back to tetrahydropteridine, by EC 1.5.1.34, 6,7-dihydropteridine reductase, before it slowly rearranges into the more stable but inactive compound 7,8-dihydropteridine.

Orthologs
  phenylalanine-4-hydroxylase (phhA, PAH, K00500): human PAH

History
  EC 1.14.16.1 created 1961 as EC 1.99.1.2, transferred 1965 to EC 1.14.3.1, transferred 1972 to EC 1.14.16.1, modified 2002, modified 2003, modified 2019

References
  Guroff G and Rhoads CA. Phenylalanine hydroxylation by Pseudomonas species (ATCC 11299a). Nature of the cofactor. J Biol Chem 244:142-6 (1969) PMID:5773277
  KAUFMAN S. Studies on the mechanism of the enzymatic conversion of phenylalanine to tyrosine. J Biol Chem 234:2677-82 (1959) PMID:14404870
  MITOMA C. Studies on partially purified phenylalanine hydroxylase. Arch Biochem Biophys 60:476-84 (1956) PMID:13292928
  UDENFRIEND S and COOPER JR. The enzymatic conversion of phenylalanine to tyrosine. J Biol Chem 194:503-11 (1952) PMID:14927641
  Carr RT et al. Mechanism of metal-independent hydroxylation by Chromobacterium violaceum phenylalanine hydroxylase. Biochemistry 34:7525-32 (1995) PMID:7779797
  Andersen OA et al. High resolution crystal structures of the catalytic domain of human phenylalanine hydroxylase in its catalytically active Fe(II) form and binary complex with tetrahydrobiopterin. J Mol Biol 314:279-91 (2001) PMID:11718561
  Erlandsen H et al. Structural comparison of bacterial and human iron-dependent phenylalanine hydroxylases: similar fold, different stability and reaction rates. J Mol Biol 320:645-61 (2002) PMID:12096915
